Category: PI4KA lipid kinase complex
Organism: Homo sapiens
Source: HGNC, mainclass

Members (5):
- HYCC1, HYCC2, PI4KA, TTC7A, TTC7B